# ath-miR398c-3p

Organism: Arabidopsis thaliana
Source: miRTarBase

Repressed targets (3):
- CSD2, copper/zinc superoxide dismutase 2: Western blot (Functional MTI), PMID 18392778; 5’RACE, Northern blot (Functional MTI (Weak)), PMID 20400846
- CSD1, copper/zinc superoxide dismutase 1: Western blot (Functional MTI), PMID 18392778
- CCS, copper chaperone for SOD1: 5'RACE, Northern blot (Functional MTI (Weak)), PMID 20400846
